8 reactions in ModelSEED biochemistry, ordered through shared intermediates.

1. ribose-5-phosphate + CPD-15709 <=> Glyceraldehyde3-phosphate + D-glycero-D-altro-octulose 8-phosphate
  unnamed reaction, rxn41311; EC 2.2.1.-; dG'0 1.0 +/- 0.3 kcal/mol (eQuilibrator)
2. D-glycero-D-altro-octulose 8-phosphate <=> aldehydo-octose 8-phosphate
  unnamed reaction, rxn47213; dG'0 0.5 +/- 0.1 kcal/mol (eQuilibrator)
3. aldehydo-octose 8-phosphate <=> D-erythro-D-gluco-octose 8-phosphate
  unnamed reaction, rxn44934; dG'0 -2.0 +/- 0.2 kcal/mol (eQuilibrator)
4. ATP + D-erythro-D-gluco-octose 8-phosphate <=> ADP + H+ + D-erythro-D-gluco-octose alpha-1,8-bisphosphate
  unnamed reaction, rxn43335; dG'0 -2.6 +/- 0.4 kcal/mol (eQuilibrator)
5. H2O + D-erythro-D-gluco-octose alpha-1,8-bisphosphate <=> Phosphate + D-erythro-D-gluco-octose alpha-1-phosphate
  unnamed reaction, rxn41066; dG'0 -3.5 +/- 1.5 kcal/mol (dGPredictor)
6. GTP + H+ + D-erythro-D-gluco-octose alpha-1-phosphate <=> PPi + GDP-D-alpha-D-octose
  unnamed reaction, rxn46973; dG'0 -0.5 +/- 0.6 kcal/mol (eQuilibrator)
7. ribose-5-phosphate + Sedoheptulose7-phosphate <=> D-Erythrose4-phosphate + D-glycero-D-altro-octulose 8-phosphate
  unnamed reaction, rxn44642; dG'0 3.2 +/- 0.7 kcal/mol (eQuilibrator)
8. methylthiolincosamide => GDP-D-alpha-D-octose
  unnamed reaction, rxn46527

These steps belong to the MetaCyc pathway methylthiolincosamide biosynthesis.
Classes: Secondary Metabolite Biosynthesis